Cholestatic Liver Injury induced by Inhibition of the Bile Salt Export Pump (ABCB11)
Adverse outcome pathway 27, AOP-Wiki
OECD status: Under Development

Abstract:
Adverse outcome pathways (AOPs) have been recently introduced in human risk assessment as pragmatic tools with multiple applications. As such, AOPs intend to provide a clear-cut mechanistic representation of pertinent toxicological effects. AOPs are typically composed of a molecular initiating event, a series of intermediate steps and key events, and an adverse outcome. In the current study, an AOP framework is proposed for cholestasis triggered by drug-mediated inhibition of the bile salt export pump transporter protein. For this purpose, an in-depth survey of relevant scientific literature was carried out in order to identify intermediate steps and key events. The latter include bile accumulation, the induction of oxidative stress and inflammation, and the activation of specific nuclear receptors. Collectively, these mechanisms drive both a deteriorative cellular response, which underlies directly caused cholestatic injury, and an adaptive cellular response, which is aimed at counteracting cholestatic insults. AOP development was performed according to OECD guidance, including critical consideration of the Bradford Hill criteria for weight of evidence assessment and the OECD key questions for evaluating AOP confidence. The postulated AOP is expected to serve as the basis for the development of new in vitro tests and the characterization of novel biomarkers of drug-induced cholestasis.

Events in order:
1. Molecular initiating event: Inhibition, Bile Salt Export Pump (ABCB11) [molecular level]
2. Key event: Bile accumulation, Pathological condition [cellular level]
3. Key event: Activation of specific nuclear receptors, Transcriptional change [cellular level]
4. Key event: Release, Cytokine [cellular level]
5. Key event: Increase, Reactive oxygen species [cellular level]
6. Key event: Increase, Inflammation [cellular level]
7. Key event: Peptide Oxidation [molecular level]
8. Adverse outcome: Cholestasis, Pathology [individual level]

Causal links:
- Inhibition, Bile Salt Export Pump (ABCB11) leads to Bile accumulation, Pathological condition (adjacent, evidence high)
- Bile accumulation, Pathological condition leads to Activation of specific nuclear receptors, Transcriptional change (adjacent, evidence high)
- Bile accumulation, Pathological condition leads to Release, Cytokine (adjacent, evidence high)
- Bile accumulation, Pathological condition leads to Increase, Reactive oxygen species (adjacent, evidence high)
- Activation of specific nuclear receptors, Transcriptional change leads to Cholestasis, Pathology (adjacent, evidence high)
- Release, Cytokine leads to Increase, Inflammation (adjacent, evidence high)
- Increase, Reactive oxygen species leads to Peptide Oxidation (adjacent, evidence high)
- Increase, Inflammation leads to Cholestasis, Pathology (adjacent, evidence moderate)
- Peptide Oxidation leads to Cholestasis, Pathology (adjacent, evidence moderate)

Taxa (evidence): humans (high)
Life stages: Adult, reproductively mature (high)
Sex: Mixed (high)

Overall assessment:
1. Concordance of dose-response relationships:
Morgan and colleagues investigated the potential of more than 200 benchmark drugs to inhibit BSEP. As much as 16% of the tested drugs displayed high potency of BSEP inhibition (IC50 ≤ 25 µM), the majority of which are associated with liver liabilities in humans (Morgan et al., 2010). Likewise, 17 of 85 pharmaceuticals tested by Dawson and coworkers inhibited BSEP (IC50 ≤ 100 µM), all which are known to cause DILI (Dawson et al., 2011). Furthermore, several of the BSEP-inhibiting drugs cause cholestastic liver injury in a dose-dependent way, such as is the case for troglitazone and bosentan in rats (Funk et al., 2001) and humans (Fattinger et al., 2001), respectively. Thus, there is a clear relationship between the IC50 of BSEP inhibition and the occurrence of (cholestatic) DILI.
2. Temporal concordance among the key events and adverse effect:
Inhibition of BSEP activity and the resulting accumulation of bile acids primarily triggers a direct cellular response, which is associated with deteriorative processes, such as inflammation, oxidative stress and cell death. It also causes a secondary and rather indirect cellular response, which is adaptive in nature. Indeed, a well-orchestrated network of mechanisms is activated, all of which are targeted towards the elimination of bile from the liver (Boyer, 2009; Zollner and Trauner, 2006 and 2008; Wagner et al., 2009). The temporal concordance between these cellular responses is not clear. It is, however, conceivable to assume that the adaptive response becomes manifested at a somewhat later stage when compared to the primary events, especially since this secondary response highly depends on transcriptional regulation. Nonetheless, it is clear that the graphical linear representation of cholestatic DILI resulting from BSEP inhibition as a sequence of events is an oversimplification of a probably very complex network of entangled consecutive and parallel reactions.
3. Strength, consistency, and specificity of association of adverse effect and initiating event:
BSEP is considered as the major apical transporter protein that pumps bile salts from hepatocytes into bile canaliculi. As a part of this pivotal task, BSEP has a very narrow substrate specificity with only a few known non-bile substrates (Dawson et al., 2011; Kis et al., 2012; Morgan et al., 2010). Defects in BSEP expression or function therefore can be anticipated to have drastic consequences with respect to bile homeostasis. Indeed, a plethora of studies has demonstrated that BSEP inhibition or impairment is causally linked to the induction of cholestasis in a dose-dependent way, both in experimental animals and in humans (Zollner and Trauner, 2006 and 2008; Wagner et al., 2009). Thus, there is a well-established, direct, specific and quantitative association between BSEP inhibition and the onset of cholestatic DILI.
4. Biological plausibility, coherence, and consistency of the experimental evidence:
In essence, BSEP inhibition (i.e. the MIE) activates a number of mechanisms that drive a deteriorative cellular response, which underlies directly caused cholestatic injury, as well as an adaptive cellular response, which is aimed at counteracting cholestatic insults. Both these responses contribute to the clinical manifestation of cholestasis (i.e. the AO). Serum concentrations of ALT, AST, ALP, GGT and 5’-NT indeed increase because of bile acid-induced membrane damage of hepatocytes and cholangiocytes (Hofmann, 2009; Kuntz and Kuntz, 2008; Padda et al., 2011). At the same time, elevated concentrations of bilirubin in serum and urine are observed, reflecting the compensatory response of the organism to counteract bile acid accumulation. Hyperbilirubinemia causes jaundice, while the increased presence of bile acids in serum is thought to induce pruritus (Hofmann, 2009; Kuntz and Kuntz, 2008; Padda et al., 2011; Zollner and Trauner, 2008).
5. Alternative mechanisms that logically present themselves and the extent to which they may distract from the postulated AOP. It should be noted that alternative mechanisms of action, if supported, require a separate AOP:
Although predominant, BSEP inhibition is not the sole MIE in cholestatic DILI, as depicted in the established AOP. In this regard, cyclosporine A not only inhibits BSEP (Dawnson et al., 2011; Kis et al., 2012; Morgan et al., 2010), but also induces cholestasis by inhibition of intrahepatic vesicle transport (Roman et al., 1990) and by affecting canalicular membrane fluidity (Yasumiba et al., 2001). Several of these events, in particular the cytoskeletal changes, might be considered as secondary and non-specific phenomena (Trauner et al., 1998b). Nevertheless, separate AOPs could be drafted for each of these alternative mechanisms in cholestatic DILI.
6. Uncertainties, inconsistencies and data gaps:
Although a clear causal and dose-dependent relationship has been established between BSEP inhibition and the clinical onset of cholestasis (Zollner and Trauner, 2006 and 2008; Wagner et al., 2009), several mechanisms of the intermediate steps and key events as well as their linkage are not fully understood. A prominent discussion in this respect relates to the nature of the cell death mode, namely apoptosis or necrosis, associated with cholestasis (Woolbright and Jaeschke, 2012). High concentrations of hydrophobic bile acids induce apoptotic cell death in cultures of primary hepatocytes (Gores et al., 1998; Botla et al., 1995; Schoemaker et al., 2004), yet such concentrations are not achieved in vivo (Zhang et al., 2012). It has therefore been suggested that the main mechanism of cell death in cholestasis in vivo is necrosis (Woolbright and Jaeschke, 2012). In fact, this seems to be a general consideration of the AOP, as several other constituting data also have been derived from in vitro experimentation and need to be substantiated in vivo. On the other hand, a number of data are still lacking, including the full identification of FXR, PXR and CAR target genes, which may additionally contribute to the adaptive response to BSEP inhibition. Furthermore, ongoing research regarding the regulation of these nuclear receptors in cholestatic DILI might add complexity to the AOP. It is known that they act, at least in part, by recruiting co-activators and co-repressors (Gollamudi et al., 2008; Wagner et al., 2009). Moreover, compelling evidence suggests that nuclear receptors are regulated epigenetically, which might necessitate inclusion in the AOP (Elloranta and Kullak-Ublick, 2005; Wagner et al., 2009). Additional uncertainties, inconsistencies and data gaps associated with the established AOP relate to the temporal concordance of the intermediate steps and key events, the consistency of the available experimental data, alternative mechanisms involved, interspecies and intraspecies differences.

References:
Allen, K., Jaeschke, H., Copple, B.L. (2011). Bile acids induce inflammatory genes in hepatocytes: a novel mechanism of inflammation during obstructive cholestasis. Am. J. Pathol. 178, 175-186.
Andersen, M.E., Clewell, R., Bhattacharya, S. (2012). Developing in vitro tools sufficient by themselves for 21st century risk assessment. In Towards the Replacement of In Vivo Repeated Dose Systemic Toxicity Testing Volume 2 (T. Gocht, M. Schwarz, Eds.), pp. 347-360. Imprimerie Mouzet, France.
Andersen, M.E., McMullen, P., Bhattacharya, S. (2013). Toxicogenomics for transcription factor-governed molecular pathways: moving on to roles beyond classification and prediction. Arch. Toxicol. 87, 7-11.
Ankley, G.T., Bennett, R.S., Erickson, R.J., Hoff, D.J., Hornung, M.W., Johnson, R.D., Mount, D.R., Nichols, J.W., Russom, C.L., Schmieder, P.K., Serrrano, J.A., Tietge, J.E., Villeneuve, D.L. (2010). Adverse outcome pathways: a conceptual framework to support ecotoxicology research and risk assessment. Environ. Toxicol. Chem. 29, 730-741.
Barbier, O., Torra, I.P., Sirvent, A., Claudel, T., Blanquart, C., Duran-Sandoval, D., Kuipers, F., Kosykh, V., Fruchart, J.C., Staels, B. (2003). FXR induces the UGT2B4 enzyme in hepatocytes: a potential mechanism of negative feedback control of FXR activity. Gastroenterology 124, 1926-1940.
Bernstein, H., Bernstein, C., Payne, C.M., Dvorakova, K., Garewal, H. (2005). Bile acids as carcinogens in human gastrointestinal cancers. Mutat. Res. 589, 47-65.
Bogdanffy, M.S., Daston, G., Faustman, E.M., Kimmel, C.A., Kimmel, G.L., Seed, J., Vu, V. (2001). Harmonization of cancer and noncancer risk assessment: proceedings of a consensus-building workshop. Toxicol. Sci. 61, 18-31.
Botla, R., Spivey, J.R., Aguilar, H., Bronk, S.F., Gores, G.J. (1995). Ursodeoxycholate (UDCA) inhibits the mitochondrial membrane permeability transition induced by glycochenodeoxycholate: a mechanism of UDCA cytoprotection. J. Pharmacol. Exp. Ther. 272, 930-938.
Boyer, J.L., Trauner, M., Mennone, A., Soroka, C.J., Cai, S.Y., Moustafa, T., Zollner, G., Lee, J.Y., Ballatori, N. (2006). Upregulation of a basolateral FXR-dependent bile acid efflux transporter OSTalpha-OSTbeta in cholestasis in humans and rodents. Am. J. Physiol. Gastrointest. Liver Physiol. 290, G1124-G1130.
Boyer, L.B. (2009). Adaptive regulation of hepatocyte transporters in cholestasis. In The Liver: Biology and Pathobiology 5th edition (I.M. Arias, H.J. Alter, J.L. Boyer, D.E. Cohen, N. Fausto, D.A. Shafritz, A.W. Wolkoff, Eds.), pp. 681-702. Wiley-Blackwell, Oxford.
Björnsson, E., Olsson, R. (2005). Outcome and prognostic markers in severe drug-induced liver disease. Hepatology 42, 481-489.
Blomme, E.A., Yang, Y., Waring, J.F. (2009). Use of toxicogenomics to understand mechanisms of drug-induced hepatotoxicity during drug discovery and development. Toxicol. Lett. 186, 22-31.
Chen, H.L., Chen, H.L., Liu, Y.J., Feng, C.H., Wu, C.Y., Shyu, M.K., Yuan, R.H., Chang, M.H. (2005). Developmental expression of canalicular transporter genes in human liver. J. Hepatol. 43, 472-477.
Cheng, X., Buckley, D., Klaassen, C.D. (2007). Regulation of hepatic bile acid transporters Ntcp and Bsep expression. Biochem. Pharmacol. 74, 1665-1676.
Cherrington, N.J., Slitt, A.L., Li, N., Klaassen, C.D. (2004). Lipopolysaccharide-mediated regulation of hepatic transporter mRNA levels in rats. Drug Metab. Dispos. 32, 734-741.
Dawson, S., Stahl, S., Paul, N., Barber, J., Kenna, J.G. (2011). In vitro inhibition of the bile salt export pump correlates with risk of cholestatic drug-induced liver injury in humans. Drug Metab. Dispos. 40, 130-138.
Denson, L.A., Sturm, E., Echevarria, W., Zimmerman, T.L., Makishima, M., Mangelsdorf, D.J., Karpen, S.J. (2001). The orphan nuclear receptor, shp, mediates bile acid-induced inhibition of the rat bile acid transporter, ntcp. Gastroenterology 121, 140-147.
Echchgadda, I., Song, C.S., Oh, T., Ahmed, M., De La Cruz, I.J., Chatterjee, B. (2007). The xenobiotic-sensing nuclear receptors pregnane X receptor, constitutive androstane receptor, and orphan nuclear receptor hepatocyte nuclear factor 4alpha in the regulation of human steroid-/bile acid-sulfotransferase. Mol. Endocrinol. 21, 2099-2111.
Eloranta, J.J., Kullak-Ublick, G.A. (2005). Coordinate transcriptional regulation of bile acid homeostasis and drug metabolism. Arch. Biochem. Biophys. 433, 397-412.
EU. (2003). Directive 2003/15/EC of the European parliament, of the council of 27 February amending council directive 76/768/EEC on the approximation of the laws of the member states relating to cosmetic products. OV. J. L. 066, 26-35.
Fattinger, K., Funk, C., Pantze, M., Weber, C., Reichen, J., Stieger, B., Meier, P.J. (2001). The endothelin antagonist bosentan inhibits the canalicular bile salt export pump: a potential mechanism for hepatic adverse reactions. Clin. Pharmacol. Ther. 69, 223-231.
Faucette, S.R., Sueyoshi, T., Smith, C.M., Negishi, M., Lecluyse, E.L., Wang, H. (2006). Differential regulation of hepatic CYP2B6 and CYP3A4 genes by constitutive androstane receptor but not pregnane X receptor. J. Pharmacol. Exp. Ther. 317, 1200-1209.
Feingold, K.R., Spady, D.K., Pollock, A.S., Moser, A.H., Grunfeld, C. (1996). Endotoxin, TNF, and IL-1 decrease cholesterol 7 alpha-hydroxylase mRNA levels and activity. J. Lipid Res. 37, 223-228.
Funk, C., Pantze, M., Jehle, L., Ponelle, C., Scheuermann, G., Lazendic, M., Gasser, R. (2001). Troglitazone-induced intrahepatic cholestasis by an interference with the hepatobiliary export of bile acids in male and female rats: correlation with the gender difference in troglitazone sulfate formation and the inhibition of the canalicular bile salt export pump (Bsep) by troglitazone and troglitazone sulfate. Toxicology 167, 83-98.
Gnerre, C., Blättler, S., Kaufmann, M.R., Looser, R., Meyer, U.A. (2004). Regulation of CYP3A4 by the bile acid receptor FXR: evidence for functional binding sites in the CYP3A4 gene. Pharmacogenetics 14, 635-645.
Gollamudi, R., Gupta, D., Goel, S., Mani, S. (2008). Novel orphan nuclear receptors-coregulator interactions controlling anti-cancer drug metabolism. Curr. Drug Metab. 9, 611-613.
Goodwin, B., Jones, S.A., Price, R.R., Watson, M.A., McKee, D.D., Moore, L.B., Galardi, C., Wilson, J.G., Lewis, M.C., Roth, M.E., Maloney, P.R., Willson, T.M., Kliewer, S.A. (2000). A regulatory cascade of the nuclear receptors FXR, SHP-1, and LRH-1 represses bile acid biosynthesis. Mol. Cell 6, 517-526.
Gores, G.J., Miyoshi, H., Botla, R., Aguilar, H.I., Bronk, S.F. (1998). Induction of the mitochondrial permeability transition as a mechanism of liver injury during cholestasis: a potential role for mitochondrial proteases. Biochim. Biophys. Acta 1366, 167-175.
Green, R.M., Hoda, F., Ward, K.L. (2000). Molecular cloning and characterization of the murine bile salt export pump. Gene 241, 117-123.
Gu, X., Ke S., Liu, D., Sheng, T., Thomas, P.E., Rabson, A.B., Gallo, M.A., Xie ,W., Tian, Y. (2006). Role of NF-kappaB in regulation of PXR-mediated gene expression: a mechanism for the suppression of cytochrome P-450 3A4 by proinflammatory agents. J. Biol. Chem. 281, 17882-17889.
Gujral, J.S., Farhood, A., Bajt, M.L., Jaeschke, H. (2003). Neutrophils aggravate acute liver injury during obstructive cholestasis in bile duct-ligated mice. Hepatology 38, 355-363.
Gujral, J.S., Liu, J., Farhood, A., Hinson, J.A., Jaeschke, H. (2004). Functional importance of ICAM-1 in the mechanism of neutrophil-induced liver injury in bile duct-ligated mice. Am. J. Physiol. Gastrointest. Liver Physiol. 286, G499-G507.
Hill, A.B. (1965). The environment and disease: association or causation? Proc. R. Soc. Med. 58, 295-300.
Hofmann, A.F. (2009). Bile acids and the enterohepatic circulation. In The Liver: Biology and Pathobiology (I.M.; Arias, H.J., Alter, J.L., Boyer, D.E., Cohen, N., Fausto, D.A., Shafritz, A.W., Wolkoff Eds.), pp. 289-304. Wiley-Blackwell, Oxford.
http://caat.jhsph.edu/ (consulted June 2013).
http://www.seurat-1.eu/ (consulted June 2013).
Jaeschke, H., Hasegawa, T. (2006). Role of neutrophils in acute inflammatory liver injury. Liver Int. 26, 912-919.
Jemnitz, K., Veres, Z., Vereczkey, L. (2010). Contribution of high basolateral bile salt efflux to the lack of hepatotoxicity in rat in response to drugs inducing cholestasis in human. Toxicol. Sci. 115, 80-88.
Julien, E., Boobis, A.R., Olin, S.S. (2009). The key events dose-response framework: a cross-disciplinary mode-of-action based approach to examining dose-response and thresholds. Crit. Rev. Food Sci. Nutr. 49, 682-689.
Jung, D., Mangelsdorf, D.J., Meyer, U.A. (2006). Pregnane X receptor is a target of farnesoid X receptor. J. Biol. Chem. 281, 19081-19091.
Jung, D., Elferink, M.G., Stellaard, F., Groothuis, G.M. (2007). Analysis of bile acid-induced regulation of FXR target genes in human liver slices. Liver Int. 27, 137-144.
Kast, H.R., Goodwin, B., Tarr, P.T., Jones, S.A., Anisfeld, A.M., Stoltz, C.M., Tontonoz, P., Kliewer, S., Willson, T.M., Edwards, P.A. (2002). Regulation of multidrug resistance-associated protein 2 (ABCC2) by the nuclear receptors pregnane X receptor, farnesoid X-activated receptor, and constitutive androstane receptor. J. Biol. Chem. 277, 2908-2915.
Kim, M.S., Shigenaga, J., Moser, A., Grunfeld, C., Feingold, K.R. (2004). Suppression of DHEA sulfotransferase (Sult2A1) during the acute-phase response. Am. J. Physiol. Endocrinol. Metab. 287, E731-E738.
Kis, E., Ioja, E., Rajnai, Z., Jani, M., Méhn, D., Herédi-Szabó, K., Krajcsi, P. (2012). BSEP inhibition: in vitro screens to assess cholestatic potential of drugs. Toxicol. In Vitro 26, 1294-1299.
Knisely, A.S., Strautnieks, S.S., Meier, Y., Stieger, B., Byrne, J.A., Portmann, B.C., Bull, L.N., Pawlikowska, L., Bilezikçi, B., Ozçay, F., László, A., Tiszlavicz, L., Moore, L., Raftos, J., Arnell, H., Fischler, B., Németh, A., Papadogiannakis, N., Cielecka-Kuszyk, J., Jankowska, I. (2006). Hepatocellular carcinoma in ten children under five years of age with bile salt export pump deficiency. Hepatology 44, 478-486.
Kocarek, T.A., Shenoy, S.D., Mercer-Haines, N.A., Runge-Morris, M. (2002). Use of dominant negative nuclear receptors to study xenobiotic-inducible gene expression in primary cultured hepatocytes. J. Pharmacol. Toxicol. Methods 47, 177-187.
Kostrubsky, V.E., Vore, M., Kindt, E., Burliegh, J., Rogers, K., Peter, G., Altrogge, D., Sinz, M.W. (2001). The effect of troglitazone biliary excretion on metabolite distribution and cholestasis in transporter-deficient rats. Drug Metab. Dispos. 29, 1561-1566.
Krasowski, M.D., Yasuda, K., Hagey, L.R., Schuetz, E.G. (2005). Evolution of the pregnane X receptor: adaptation to cross-species differences in biliary bile salts. Mol. Endocrinol. 19, 1720-1739.
Kuntz, E., Kuntz, H.D. (2008). Cholestasis. In Hepatology: Textbook and Atlas : History, Morphology, Biochemistry, Diagnostics, Clinic, Therapy 3rd edition (E. Kuntz E., H.-D. Kuntz Eds.), pp. 235-250. Springer, Heidelberg.
Landesmann, B., Goumenou, M., Munn, S., Whelan, M. (2012). Description of prototype modes-of-action related to repeated dose toxicity. JRC Scientific and Policy Report 75689.
Lang, C., Meier, Y., Stieger, B., Beuers, U., Lang, T., Kerb, R., Kullak-Ublick, G.A., Meier, P.J., Pauli-Magnus, C. (2007). Mutations and polymorphisms in the bile salt export pump and the multidrug resistance protein 3 associated with drug-induced liver injury. Pharmacogenet. Genomics 17, 47-60.
Lang, T., Haberl, M., Jung, D., Drescher, A., Schlagenhaufer, R., Keil, A., Mornhinweg, E., Stieger, B., Kullak-Ublick, G.A., Kerb, R. (2006). Genetic variability, haplotype structures, and ethnic diversity of hepatic transporters MDR3 (ABCB4) and bile salt export pump (ABCB11). Drug Metab. Dispos. 34, 1582-1599.
Lecureur, V., Sun, D., Hargrove, P., Schuetz, E.G., Kim, R.B., Lan, L.B., Schuetz, J.D. (2000). Cloning and expression of murine sister of P-glycoprotein reveals a more discriminating transporter than MDR1/P-glycoprotein. Mol. Pharmacol. 57, 24-35.
Lee, J., Azzaroli, F., Wang, L., Soroka, C.J., Gigliozzi, A., Setchell, K.D., Kramer, W., Boyer, J.L. (2001). Adaptive regulation of bile salt transporters in kidney and liver in obstructive cholestasis in the rat. Gastroenterology 121, 1473-1484.
Li-Masters, T., Morgan, E.T. (2001). Effects of bacterial lipopolysaccharide on phenobarbital-induced CYP2B expression in mice. Drug Metab. Dispos. 29, 252-257.
Lucena, M.I., Andrade, R.J., Kaplowitz, N., García-Cortes, M., Fernández, M.C., Romero-Gomez, M., Bruguera, M., Hallal, H,. Robles-Diaz, M., Rodriguez-González, J.F., Navarro, J.M., Salmeron, J., Martinez-Odriozola, P., Pérez-Alvarez, R., Borraz, Y., Hidalgo, R. (2009). Phenotypic characterization of idiosyncratic drug-induced liver injury: the influence of age and sex. Hepatology 49, 2001-2009.
Maher, J.M., Cheng, X., Slitt, A.L., Dieter, M.Z., Klaassen, C.D. (2005). Induction of the multidrug resistance-associated protein family of transporters by chemical activators of receptor-mediated pathways in mouse liver. Drug Metab. Dispos. 33, 956-962.
Mazzon, E., Cuzzocrea, S. (2003). Role of iNOS in hepatocyte tight junction alteration in mouse model of experimental colitis. Cell. Mol. Biol. 49, 45-57.
Meek, M.E., Bucher, J.R., Cohen, S.M., Dellarco, V., Hill, R.N., Lehman-McKeeman, L.D., Longfellow, D.G., Pastoor, T., Seed, J., Patton, D.E. (2003). A framework for human relevance analysis of information on carcinogenic modes of action. Crit. Rev. Toxicol. 33, 591-653.
Meier, Y., Pauli-Magnus, C., Zanger, U.M., Klein, K., Schaeffeler, E., Nussler, A.K., Nussler, N., Eichelbaum, M., Meier, P.J., Stieger, B. (2006). Interindividual variability of canalicular ATP-binding-cassette (ABC)-transporter expression in human liver. Hepatology 44, 62-74.
Mennone, A., Soroka, C.J., Harry, K.M., Boyer, J.L. (2010). Role of breast cancer resistance protein in the adaptive response to cholestasis. Drug Metab. Dispos. 38, 1673-1678.
Morgan, R.E., Trauner, M., van Staden, C.J., Lee, P.H., Ramachandran, B., Eschenberg, M., Afshari, C.A., Qualls, C.W. Jr., Lightfoot-Dunn, R., Hamadeh, H.K. (2010). Interference with bile salt export pump function is a susceptibility factor for human liver injury in drug development. Toxicol. Sci. 118, 485-500.
NRC. (2007). Toxicity testing in the 21st century: a vision and a strategy. The National Academies Press, Washington DC.
OECD. (2011). Report of the workshop on using mechanistic information on forming chemical categories. Series on testing and assessment No. 138.
OECD. (2012a). Proposal for a template and guidance on developing and assessing the completeness of adverse outcome pathways.
OECD. (2012b). The adverse outcome pathway for skin sensitization initiated by covalent binding to proteins part I: scientific evidence. Series on testing and assessment No. 168.
Oude Elferink, R.P., Paulusma, C.C., Groen, A.K. (2006). Hepatocanalicular transport defects: pathophysiologic mechanisms of rare diseases. Gastroenterology 13, 908-925.
Ozer, J., Ratner, M., Shaw, M., Bailey, W., Schomaker, S. (2008). The current state of serum biomarkers of hepatotoxicity. Toxicology 245, 194-205.
Padda, M.S., Sanchez, M., Akhtar, A.J., Boyer, J.L. (2011). Drug-induced cholestasis. Hepatology 53, 1377-1387.
Pagani, R., Portolés, M.T., De La Viña, S., Melzner, I., Vergani, G. (2003). Alterations induced on cytoskeleton by Escherichia coli endotoxin in different types of rat liver cell cultures. Histol. Histopathol. 1, 837-848.
Pauli-Magnus, C., Meier, P.J. (2006). Hepatobiliary transporters and drug-induced cholestasis. Hepatology 44, 778-787.
Pauwels, M., Rogiers, V. (2010). Human health safety evaluation of cosmetics in the EU: a legally imposed challenge to science. Toxicol. Appl. Pharmacol. 243, 260-274.
Roman, I.D., Monte, M.J., Gonzalez-Buitrago, J.M., Esteller, A., Jimenez, R. (1990). Inhibition of hepatocytary vesicular transport by cyclosporin A in the rat: relationship with cholestasis and hyperbilirubinemia. Hepatology 12, 83-91.
Salgia, R., Becker, J.H., Sayeed, M.M. (1993). Altered membrane fluidity in rat hepatocytes during endotoxic shock. Mol. Cell. Biochem. 121, 143-148.
Schoemaker, M.H., Conde de la Rosa, L., Buist-Homan, M., Vrenken, T.E., Havinga, R., Poelstra, K., Haisma, H.J., Jansen, P.L., Moshage, H. (2004). Tauroursodeoxycholic acid protects rat hepatocytes from bile acid-induced apoptosis via activation of survival pathways. Hepatology 39, 1563-1573.
Seed, J., Carney, E.W., Corley, R.A., Crofton, K.M., DeSesso, J.M., Foster, P.M., Kavlock, R., Kimmel, G., Klaunig, J., Meek, M.E., Preston, R.J., Slikker, W. Jr., Tabacova, S., Williams, G.M., Wiltse, J., Zoeller, R.T., Fenner-Crisp, P., Patton, D.E. (2005). Overview: using mode of action and life stage information to evaluate the human relevance of animal toxicity data. Crit. Rev. Toxicol. 35, 664-672.
Sekine, S., Yano K.,, Saeki, J., Hashimoto, N., Fuwa, T., Horie, T. (2010). Oxidative stress is a triggering factor for LPS-induced Mrp2 internalization in the cryopreserved rat and human liver slices. Biochem. Biophys. Res. Commun. 399, 279-285.
Seok, J., Warren, H.S., Cuenca, A.G., Mindrinos, M.N., Baker, H.V., Xu, W., Richards, D.R., McDonald-Smith, G.P., Gao, H., Hennessy, L., Finnerty, C.C., López, C.M., Honari, S., Moore, E.E., Minei, J.P., Cuschieri, J., Bankey, P.E., Johnson, J.L., Sperry, J., Nathens, A.B., Billiar, T.R., West, M.A., Jeschke, M.G., Klein, M.B., Gamelli, R.L., Gibran, N.S., Brownstein, B.H., Miller-Graziano, C., Calvano, S.E., Mason, P.H., Cobb, J.P., Rahme, L.G., Lowry, S.F., Maier, R.V., Moldawer, L.L., Herndon, D.N., Davis, R.W., Xiao, W., Tompkin, R.G. (2013). Genomic responses in mouse models poorly mimic human inflammatory diseases. Proc. Natl. Acad. Sci. USA 110, 3507-3512.
Sokol, R.J., Dahl, R., Devereaux, M.W., Yerushalmi, B., Kobak, G.E., Gumpricht, E. (2005). Human hepatic mitochondria generate reactive oxygen species and undergo the permeability transition in response to hydrophobic bile acids. J. Pediatr. Gastroenterol. Nutr. 41, 235-243.
Trauner, M., Arrese, M., Lee, H., Boyer, J.L., Karpen, S.J. (1998a). Endotoxin downregulates rat hepatic ntcp gene expression via decreased activity of critical transcription factors. J. Clin. Invest. 101, 2092-2100.
Trauner, M., Meier, P.J., Boyer, J.L. (1998b). Molecular pathogenesis of cholestasis. N. Engl. J. Med. 339, 1217-1227.
US EPA. (2005). Guidelines for carcinogen risk assessment. Washington DC.
Vinken, M., Pauwels, M., Ates, G., Vivier, M., Vanhaecke, T., Rogiers, V. (2012). Screening of repeated dose toxicity data present in SCC(NF)P/SCCS safety evaluations of cosmetic ingredients. Arch. Toxicol. 86, 405-412.
Wagner, M., Zollner, G., Trauner, M. (2009). New molecular insights into the mechanisms of cholestasis. J. Hepatol. 51, 565-580.
Woolbright, B.L., Jaeschke, H. (2012). Novel insight into mechanisms of cholestatic liver injury. World. J. Gastroenterol. 18, 4985-4993.
Yasumiba, S., Tazuma, S., Ochi, H., Chayama, K., Kajiyama, G. (2001). Cyclosporin A reduces canalicular membrane fluidity and regulates transporter function in rats. Biochem. J. 354, 591-596.
Zhang, Y., Hong, J.Y., Rockwell, C.E., Copple, B.L., Jaeschke, H., Klaassen, C.D. (2012). Effect of bile duct ligation on bile acid composition in mouse serum and liver. Liver Int. 32, 58-69.
Zollner, G., Wagner, M., Moustafa, T., Fickert, P., Silbert, D., Gumhold, J., Fuchsbichler, A., Halilbasic, E., Denk, H., Marschall, H.U., Trauner, M. (2006). Coordinated induction of bile acid detoxification and alternative elimination in mice: role of FXR-regulated organic solute transporter-alpha/beta in the adaptive response to bile acids. J. Physiol. Gastrointest. Liver Physiol. 290, G923-G932.
Zollner, G., Trauner, M. (2006). Molecular mechanisms of cholestasis. Wien. Med. Wochenschr. 156, 380-385.
Zollner, G., Trauner, M. (2008). Mechanisms of cholestasis. Clin. Liver Dis. 12, 1-26.
Confidence in the AOP
Information from this section should be moved to the Key Event Relationship pages!
1. How well characterized is the AOP?
Drug-induced cholestasis is a well understood AO that is causally and dose-dependently linked to BSEP inhibition, being the predominant MIE (Dawson et al., 2011; Kis et al., 2012; Morgan et al., 2010). Furthermore, the critical role of the key events, namely the accumulation of bile, the induction of inflammation and oxidative stress and the activation of specific nuclear receptors, as well as the different intermediate steps in the AOP, is supported by a wealth of experimental data. Thus, despite a number of limitations in scientific evidence, as will be discussed further, the established general structure and components of the AOP can be considered as being well-characterized.
2. How well are the initiating and other key events causally linked to the outcome?
It has been demonstrated on numerous occasions that BSEP inhibition is causally linked to the induction of cholestasis in a dose-dependent way, both in experimental animals and in humans (Zollner and Trauner, 2006 and 2008; Wagner et al., 2009). BSEP inhibition directly leads to bile accumulation, which subsequently activates an inflammatory reaction as well as the occurrence of oxidative stress (Gujral et al., 2003 and 2004; Jaeschke and Hasegawa, 2006; Woolbright and Jaeschke, 2012). The resulting cell death and associated bile acid-induced membrane damage of hepatocytes and cholangiocytes underlie the increased serum concentrations of ALT, AST, ALP, GGT and 5’-NT, being a prominent clinical hallmark of cholestasis (Hofmann, 2009; Kuntz and Kuntz, 2008; Padda et al., 2011). To compensate for the cholestatic insults, an adaptive response is induced, which is initiated by nuclear receptor activation and that is targeted towards the elimination of bile from the organism (Boyer, 2009; Zollner and Trauner, 2006 and 2008; Wagner et al., 2009). Consequently, elevated concentrations of bilirubin in serum and urine are observed. The former causes jaundice, while the increased presence of bile acids in serum is thought to induce pruritus (Hofmann, 2009; Kuntz and Kuntz, 2008; Padda et al., 2011; Zollner and Trauner, 2008). Thus, there is a direct, causal and, at least in some cases, quantitative association between the MIE, the key events and the AO in the established AOP.
3. What are the limitations in the evidence in support of the AOP?
There are a number of limitations in the scientific evidence in support of the AOP in relation to temporal concordance of the intermediate steps and key events, the consistency of the available experimental data, alternative mechanisms involved, interspecies and intraspecies differences, uncertainties, inconsistencies and data gaps. These shortcomings are addressed in previous sections.
4. Is the AOP specific to certain tissues, life stages or age classes?
Although the entire process of drug-induced cholestasis mainly takes place in the liver, more specifically in hepatocytes, the adaptive changes to this insult also occur in other tissues, including the kidney and the intestine. In this context, expression of MRP2 is induced in renal tubular cells in experimental models of cholestasis (Lee et al., 2001). Alterations in transporter protein expression during cholestasis also occur in other tissues, such as the ileum (Mennone et al., 2010). Like in the liver, the overall goal of these alterations is to increase elimination of bile salts via the urine and feces (Zollner and Trauner, 2006 and 2008; Wagner et al., 2009). Regarding age-specificity, no significant quantitative differences in BSEP expression between fetal and human liver have been detected (Chen et al., 2005). Hepatocellular accumulation of bile acids causes giant cell hepatitis and progressive liver damage in children (Oude Elferink et al., 2006), which may burgeon into hepatocellular carcinoma (Bernstein et al., 2005; Knisely et al., 2006). On the other hand, it is well established that age over 50 years poses an increased risk to develop drug-induced hepatic damage (Pauli-Magnus and Meier, 2006) and that DILI in elder people is of cholestatic rather than of hepatocelluar nature (Lucena et al., 2009). In general, women are more susceptible for developing DILI than men (Pauli-Magnus and Meier, 2006), yet no gender differences exist in liver BSEP expression in humans (Cheng et al., 2007). In contrast, male rats are more prone to troglitazone-induced cholestasis than female rats because of higher rates of troglitazone sulphate formation (Funk et al., 2001; Kostrubsky et al., 2001). At the population level, genetic variability in the BSEP gene, leading to its decreased expression, may predispose different ethnic populations to drug-induced cholestasis (Lang et al., 2006 and 2007; Meier et al., 2006).
5. Are the initiating and key events expected to be conserved across taxa?
Standard animal studies conducted during drug development, using mainly rodents, usually pick up about half of all human hepatotoxic compounds because of interspecies differences (Blomme et al., 2009; Ozer et al., 2008). In the case of BSEP inhibition, however, interspecies differences are mostly of quantitative nature. This could be due to the fact that there is a high amino acid similarity between human BSEP and its rodent counterparts, namely 80% in mouse and 82% in rat (Green et al., 2000; Lecureur et al., 2000). Accordingly, while IC50 values for BSEP inhibition differ only minimally between human and mouse for troglitazone, they differ by almost an order of magnitude for glibenclamide (Kis et al., 2012). Other reasons for the absence of hepatotoxicity induced by human-relevant cholestatic drugs in rats include higher rates of basolateral bile salt efflux, which could represent an additional protective mechanism against cholestasis (Jemnitz et al., 2010). In addition to BSEP inhibition, the key events of the proposed AOP are expected to be generally well conserved among taxa. Nevertheless, a recent report showed that considerable differences exist in inflammatory responses between human and mouse (Seok et al., 2013). Despite the occurrence of interspecies differences in their expression or ligand binding, such as shown for PXR (Krasowski et al., 2005), activation of nuclear receptors is a critical event in different animal models of cholestasis (Wagner et al., 2009; Zollner and Trauner, 2006 and 2008). It remains to be established whether data included in the AOP can be extrapolated from animals to humans and vice versa.